Ortholog: Tobamovirus coat protein
KEGG ortholog K27057

Functional classification:
KEGG Orthology (KO) > Not Included in Pathway or Brite > Unclassified: genetic information processing > Viral proteins
